# Racemethionine Drug Metabolism Action Pathway (PW146721)

Organism: Homo sapiens
Category: Drug Action

## Compounds and other labels in the diagram
Racemethionine